battenin
KEGG ortholog K12389
Symbol: BTS, CLN3

Pathways
* Lysosome (map04142)

Diseases
* Neuronal ceroid lipofuscinosis (H00149)
* Retinitis pigmentosa (H00527)
* Batten disease (H02275)

Genes in model organisms
* Homo sapiens (human): CLN3
* Mus musculus (house mouse): Cln3
* Drosophila melanogaster (fruit fly): Cln3
* Caenorhabditis elegans (nematode): cln-3.2, cln-3.1, cln-3.3
* Saccharomyces cerevisiae (budding yeast): YHC3
* Rattus norvegicus (rat): Cln3
* Danio rerio (zebrafish): cln3
* Schizosaccharomyces pombe (fission yeast): btn1

References
* Uusi-Rauva K et al. Neuronal ceroid lipofuscinosis protein CLN3 interacts with motor proteins and modifies location of late endosomal compartments. Cell Mol Life Sci 69:2075-89 (2012) doi:10.1007/s00018-011-0913-1
